Caption: Lysergic acid and ergot alkaloid biosynthesis. (A) The organization of the ergot alkaloid biosynthetic gene cluster from C. purpurea 20.1. (B) The biosynthetic pathway for lysergic acid and the ergot alkaloids (C = condensation; A = adenylation; R = reductase domain; C0 = C-terminal portion of a C domain).
Paper: Evolution of the Ergot Alkaloid Biosynthetic Gene Cluster Results in Divergent Mycotoxin Profiles in Claviceps purpurea Sclerotia. Carmen Hicks, et al. Toxins (Basel). 2021 Dec;13(12):861. PMC8704706, F1
Pathway figure: Evolution of the Ergot Alkaloid Biosynthetic Gene Cluster Results in Divergent Mycotoxin Profiles in Claviceps purpurea Sclerotia
